Organism: Homo sapiens
Assembly: Homodimer

Components:
SLC30A10 (Calcium/manganese antiporter SLC30A10, UniProt Q6XR72), 2 copies

Disease: Hypermanganesemia with dystonia 1: A metabolic autosomal recessive disorder characterized by dystonia, parkinsonism, extrapyramidal signs, severe hypermanganesemia, polycythemia, and chronic hepatic disease, including steatosis and cirrhosis. [MONDO:0013208]
Rhea reactions: RHEA:73059
Evidence: physical interaction evidence used in manual assertion (ECO:0000353); intact:EBI-13918027
References: PMID 30755481, PMID 26728129

Complex: ZNT10 calcium-coupled manganese antiporter homodimer
Complex Portal accession: CPX-8462
Also called: SLC30A10 manganese transporter homodimer

Calcium-coupled manganese ion antiporter which mediates the active removal of Mn2+ from the cell, utilizing the steep transmembrane Ca2+ gradient, thus preventing the generation of harmful oxygen radicals caused by the redox activity of Mn2+.

Properties: Forms a dimeric structure with four Zn2+ binding sites within each subunit. The transmembrane domain of each subunit undergoes a large structural rearrangement during the transport cycle. When in the inward-facing state, the higher cytosolic pH environment allows for high-affinity Zn2+ binding at the primary Zn2+ binding site. On moving to the outward-facing state, the primary Zn2+ binding site becomes exposed to the low pH environment of the insulin secretory granule and the subsequent protonation of site, most probably on two histidine residues, effectively reduce the Zn2+ affinity and promotes its release.

Gene Ontology: transmembrane transporter complex (GO:1902495); plasma membrane (GO:0005886); manganese ion export across plasma membrane (GO:0140048); calcium:manganese antiporter activity (GO:0140983); manganese ion binding (GO:0030145); calcium ion binding (GO:0005509)